SynGO synapse annotation of Gripap1
GO-CAM causal activity model. Organism: Mus musculus.
Rationale: Fig. 1, the figure shows that Grasp1 (GRIP-associated protein 1, GRIPAP1) KO Mice Have Reduced AMPA mEPSC frequency and dendritic spines. Literal: "However, mEPSC frequency in KO mice was significantly reduced compared to WT littermates (Figures 1A and 1C), suggesting that GRASP1 mediates neuronal connectivity and/or presynaptic glutamate release. To test whether the reduced mEPSC frequency reflects a decrease in glutamatergic synapse number, we crossed Grasp1 mice with Thy1-GFP transgenic mice to sparsely label CA1 neurons with a GFP-fill (Figure 1E). We found that the glutamatergic synapse density, quantified as the number of spines on secondary dendrites, was significantly lower in juvenile KO than WT littermates (Figures 1E and 1F), suggesting that GRASP1 regulates neuronal connectivity in the developing hippocampus." Fig. 2, Grasp1 KO Mice show impaired NMDAR-dependent LTP but normal LTD and presynaptic function because GRASP1 is required for the appropriate delivery of synaptic AMPARs. Literal: "LTP induction resulted in an initially less potentiated field excitatory postsynaptic potential (fEPSP) and remained reduced for at least 1 hr in Grasp1 KO mice (Figures 2A-2C). Since this form of LTP results from an increase in postsynaptic AMPARs (Huganir and Nicoll, 2013), these results suggest that GRASP1 is required for the appropriate delivery of synaptic AMPARs in response to TBS. On the other hand, NMDAR-mediated LTD was not different between KO and WT mice (Figures 2D and 2E), suggesting a specific role of GRASP1 in activity-dependent incorporation, but not removal, of synaptic AMPARs. We further tested whether GRASP1 regulates presynaptic function by comparing paired-pulse ratios (PPRs), a standard approach to assess neurotransmitter release probability. Grasp1 KO mice showed comparable PPRs in a wide range of interstimulus intervals, suggesting that GRASP1 does not regulate presynaptic vesicle release (Figure 2F). Together with the observation that Grasp1 KO mice had fewer spines, we concluded that the attenuated mEPSC frequency reflects primarily a reduction in glutamatergic inputs onto hippocampal CA1 neurons." Fig. 3, Grasp1 KO mice show impaired learning-induced synaptic AMPAR incorporation. Literal: "To test whether GRASP1 is required for learning-induced synaptic AMPAR delivery, we isolated the postsynaptic density (PSD) fraction, highly enriched in synaptic proteins, from the dorsal hippocampus of adult Grasp1 mice 30 min following IA training. Consistent with previous findings, we found that in WT animals, IA training increased the levels of GluA1, 2, and 3 AMPAR subunits compared to littermates that did not receive a foot shock (Figures 3F and 3G). The learning-induced increase in synaptic glutamate receptors is AMPAR specific because we did not detect changes in the NMDAR subunit GluN1 or the metabotropic glutamate receptor 5 (mGluR5). Remarkably, this learning-induced increase in AMPAR is completely abolished in KO mice (Figures 3F and 3G). AMPARs in the post-nuclear supernatant (S1) fraction remain comparable regardless of the genotype and IA training, indicating that GRASP1 is specifically required for synaptic delivery of AMPARs during IA learning (Figures 3H and 3I). Taken together, these data demonstrate a critical role for GRASP1 in spatial (MWM) and associative (IA) learning and memory, likely via regulation of activity-dependent AMPAR trafficking and synaptic potentiation." 9/11/2017 Pim - GRASP1 KO --> Literal: "Our finding that Grasp1 KO mice have impaired LTP but normal mEPSC amplitude suggests that GRASP1 is selectively required for activity-dependent AMPAR trafficking and synaptic strengthening" - GRASP1 ID mutant --> Literal: "These data further support our argument that the reduction in sGluA2 following AMPA stimulation in ID mutant-replaced neurons (Figures 5D and 5F) is a result of recycling effect, but not AMPAR degradation." - term: 'regulation of neurotransmitter receptor transport, endosome to postsynaptic membrane (GO:0099152)' was selected based on these conclusions. Experimental description: The KO mice for GRASP1 were used. In AMPAR work rat neurons were used. Overexpressed Grasp1 is of mouse species. Literal form M&M: - KO data: "Animals ...Grasp1 KO mice were generated with a neomycin resistance gene cassette inserted into exon 6 of GRASP1, creating a premature stop codon (Figure S1A) on a 129 background but were backcrossed to C57BL/6 background for more than 10 generations." - Cell culture data: "Hippocampal or cortical neurons from E18 rat pups were plated onto p" - Overexpressed Grasp1 is of mouse species: "HA:GRASP1 WT (from mouse) on pEGFP backbone" antibody / target sequence: Mouse anti-GRIP1, BD Biosciences, Cat# 611319, RRID: AB_398845 Rabbit anti-GRIP1 (JH2260), Dong et al., 1997, PMID:9069286 shRNA targeting sequence: shGRASP1: 5'-GCTAAGCTCTCTGAGAAAT-3' Nucleotide BLAST confirms this is gene "Gripap1"

Annotated activities:
1. activity of Gripap1 [RNAi, cell fractionation, cell-based assay, confocal microscopy, field potential recording, immunodetection assay, knockout, over expression analysis, patch-clamp recording, qualitative western immunoblotting: PMID 28285821]
   part of: regulation of neurotransmitter receptor transport, endosome to postsynaptic membrane (occurs in Schaffer collateral - CA1 synapse) [PMID 28285821]
2. activity of Gripap1 [RNAi, cell fractionation, cell-based assay, confocal microscopy, field potential recording, immunodetection assay, knockout, over expression analysis, patch-clamp recording, qualitative western immunoblotting: PMID 28285821]
   part of: regulation of neurotransmitter receptor transport, endosome to postsynaptic membrane (occurs in glutamatergic synapse (part of hippocampal formation)) [PMID 28285821]

Gene products: Gripap1